Organism: Staphylococcus aureus (strain NCTC 8325 / PS 47)

Sub-pathway: D-fructose 6-phosphate from N-acetylneuraminate
Step 1 of 5: N-acetylneuraminate lyase, gene nanA (SAOUHSC_00295), UniProt Q2G160, EC 4.1.3.3
  aceneuramate = aldehydo-N-acetyl-D-mannosamine + pyruvate [RHEA:23296] PMID:23418011, PMID:27943302
  Regulation: Strongly inhibited by sialic acid alditol.
  Location: Cytoplasm
  Function: Catalyzes the reversible aldol cleavage of N-acetylneuraminic acid (sialic acid; Neu5Ac) to form pyruvate and N-acetylmannosamine (ManNAc) via a Schiff base intermediate (PubMed:23418011, PubMed:27943302). In vitro, catalyzes the reaction between fluoropyruvate and ManNAc, albeit much less efficiently than with pyruvate as donor, leading to the synthesis of fluorinated analogs of N-acetylneuraminic acid (PubMed:26537532). Variants are useful catalysts of reactions between fluoropyruvate and unnatural aldehyde substrates (PubMed:26537532).
  Evidence for the pathway: by sequence model
Step 3 of 5: N-acetylmannosamine-6-phosphate 2-epimerase, gene nanE (SAOUHSC_00298), UniProt Q2G157, EC 5.1.3.9
  an N-acyl-D-mannosamine 6-phosphate => an N-acyl-D-glucosamine 6-phosphate [RHEA:23932]
  aldehydo-N-acetyl-D-mannosamine 6-phosphate => N-acetyl-D-glucosamine 6-phosphate [RHEA:25257]
  Evidence for the pathway: by sequence model
Step 5 of 5: Glucosamine-6-phosphate deaminase, gene nagB (SAOUHSC_00552), UniProt Q2G0K8, EC 3.5.99.6
  alpha-D-glucosamine 6-phosphate + H2O = beta-D-fructose 6-phosphate + NH4(+) [RHEA:12172]
  Function: Catalyzes the reversible isomerization-deamination of glucosamine 6-phosphate (GlcN6P) to form fructose 6-phosphate (Fru6P) and ammonium ion.
  Evidence for the pathway: by sequence model

Pathway: N-acetylneuraminate degradation (amino-sugar metabolism) in Staphylococcus aureus (strain NCTC 8325 / PS 47).
